enabled by YPQ2 Scer
GO-CAM causal activity model. Organism: Saccharomyces cerevisiae S288C.
Gene products: YPQ2

Activities in causal order:
1. activity of YPQ2 [PMID 32776922]
   is causally upstream of or within step 2 (basic amino acid transmembrane import into vacuole) [PMID 32776922]

2. basic amino acid transmembrane import into vacuole
   input: arginine [PMID 32776922]
   occurs in: fungal-type vacuole membrane [PMID 32776922]